Complex Alcohol Metabolism in an organism that the file does not name
Subsystem of Published model iPP668, a genome-scale metabolic model of an organism that the file does not name. It holds 21 reactions.
The model file names no subsystems; reactions are grouped by the subsystem or pathway that their identifiers have in BiGG, VMH, KEGG or MetaCyc, so a group may be only a fragment of its pathway.

1. 3 Isopropylmalate 3 methyltransferase (3IPM3MT)
   3c2hmp + amet → 3ipmmest + ahcys  (cytoplasm)

2. 3 Methyl 2 oxobutanoate decarboxylase (3MOBDC), EC 4.1.1.72
   3mob + h → 2mppal + co2  (cytoplasm)

3. Aldehyde dehydrogenase  isobutyl alcohol  NAD (ALCD23xi), EC 1.1.1.1
   2mppal + h + nadh → ibutoh + nad  (cytoplasm)

4. Aldehyde dehydrogenase  isobutyl alcohol  NADP (ALCD23yi), EC 1.1.1, 1.1.1.1, 1.1.1.21
   2mppal + h + nadph → ibutoh + nadp  (cytoplasm)

5. 3 Methyl 2 oxopentanoate decarboxylase (3MOPDC), EC 4.1.1.72
   3mop + h → 2mbald + co2  (cytoplasm)

6. Aldehyde dehydrogenase  2 methylbutanol  NAD (ALCD22xi), EC 1.1.1.1, 1.1.1.2
   2mbald + h + nadh → 2mbtoh + nad  (cytoplasm)

7. Aldehyde dehydrogenase  2 methylbutanol  NADP (ALCD22yi), EC 1.1.1.2, 1.1.1.21
   2mbald + h + nadph → 2mbtoh + nadp  (cytoplasm)

8. 4 Methyl 2 oxopentanoate decarboxylase (4MOPDC), EC 4.1.1.1
   4mop + h → 3mbald + co2  (cytoplasm)

9. Aldehyde dehydrogenase  isoamyl alcohol  NAD (ALCD24xi), EC 1.1.1.1, 1.1.1.265
   3mbald + h + nadh → iamoh + nad  (cytoplasm)

10. Aldehyde dehydrogenase  isoamyl alcohol  NADP (ALCD24yi), EC 1.1.1.265
   3mbald + h + nadph → iamoh + nadp  (cytoplasm)

11. Isoamyl acetate hydrolyzing esterase (ACHLE1), EC 3.1
   h2o + iamac → ac + h + iamoh  (cytoplasm)

12. Isobutyl acetate hydrolyzing esterase (ACHLE2), EC 3.1
   h2o + ibutac → ac + h + ibutoh  (cytoplasm)

13. Ethyl acetate hydrolyzing esterase (ACHLE3)
   aces + h2o → ac + etoh + h  (cytoplasm)

14. Aldehyde dehydrogenase  2 methylbutanol  NAD   mitochondrial (ALCD22xim), EC 1.1.1.1, 1.1.1.2
   2mbald + h + nadh → 2mbtoh + nad  (mitochondria)

15. Aldehyde dehydrogenase  isobutyl alcohol  NAD   mitochondrial (ALCD23xim), EC 1.1.1.1
   2mppal + h + nadh → ibutoh + nad  (mitochondria)

16. Aldehyde dehydrogenase  isoamyl alcohol  NAD   mitochondrial (ALCD24xim), EC 1.1.1.1, 1.1.1.265
   3mbald + h + nadh → iamoh + nad  (mitochondria)

17. Aldehyde dehydrogenase  2 phenylethanol  NAD (ALCD25xi), EC 1.1.1.1, 1.1.1.90
   h + nadh + pacald → 2phetoh + nad  (cytoplasm)

18. Aldehyde dehydrogenase  2 phenylethanol  NAD   mitochondrial (ALCD25xim), EC 1.1.1.1, 1.1.1.90
   h + nadh + pacald → 2phetoh + nad  (mitochondria)

19. Aldehyde dehydrogenase  2 phenylethanol  NADP (ALCD25yi), EC 1.1.1, 1.1.1.21
   h + nadph + pacald → 2phetoh + nadp  (cytoplasm)

20. Aldehyde dehydrogenase  tryptophol  NAD (ALCD26xi), EC 1.1.1.190
   h + id3acald + nadh → ind3eth + nad  (cytoplasm)

21. Aldehyde dehydrogenase  tryptophol  NAD   mitochondrial (ALCD26xim), EC 1.1.1.190
   h + id3acald + nadh → ind3eth + nad  (mitochondria)